Reaction: an alcohol (MNXM730846) + an N(5)-acyl-L-ornithine (MNXM96371) = an N(5)-acyl-L-ornithine ester (MNXM7581) + H2O (WATER)
Not balanced or not checked.
Compounds:
- an alcohol (MNXM730846; metacycM:Alcohols), H4O*, charge 0, SMILES [H]O[*]([H])([H])[H]
- an N(5)-acyl-L-ornithine (MNXM96371; chebi:58111), C6H11N2O3*, charge 0, SMILES [*]C(=O)NCCC[C@H]([NH3+])C(=O)[O-]
- an N(5)-acyl-L-ornithine ester (MNXM7581; chebi:83412), C6H11N2O3*2, charge 1, SMILES [*]OC(=O)[C@@H]([NH3+])CCCNC([*])=O
- H2O (WATER; mnx:WATER), H2O, charge 0, SMILES [H]O[H]

The same reaction in each source database:
- MetaCyc: an N5-acyl-L-ornithine-ester + H2O => an N5-acyl-L-ornithine + an alcohol + H+

Names: fusarinine-C ornithinesterase
EC numbers: 3.1.1.48 (fusarinine-C ornithinesterase)
Source identifiers: MetaCyc FUSARININE-C-ORNITHINESTERASE-RXN
MetaNetX MNXR148534
